# ULBP3-KLRK1-HCST complex 3

Organism: Homo sapiens

## Subunits
Hematopoietic cell signal transducer (HCST, UniProt Q9UBK5). Transmembrane adapter protein which associates with NKG2D to form an activation receptor NKG2D-HCST in lymphoid and myeloid cells; this receptor plays a major role in triggering cytotoxicity against target cells expressing cell surface ligands such as MHC class I chain-related MICA and MICB, and UL16-binding proteins (ULBPs); these ligands are up-regulated by stress conditions and pathological state such as viral infection and tumor transformation. Functions as docking site for PI3-kinase PIK3R1 and GRB2. Interaction of ULBPs with NKG2D-DAP10 triggers calcium mobilization and activation of the PIK3R1, MAP2K/ERK, and JAK2/STAT5 signaling pathways. Both PIK3R1 and GRB2 are required for full NKG2D-HCST-mediated activation and ultimate killing of target cells. In NK cells, NKG2D-HCST signaling directly induces cytotoxicity and enhances cytokine production initiated via DAP12/TYROBP-associated receptors. In T cells, it provides primarily costimulation for TCR-induced signals. NKG2D-HCST receptor plays a role in immune surveillance against tumors and is required for cytolysis of tumors cells; indeed, melanoma cells that do not express NKG2D ligands escape from immune surveillance mediated by NK cells
NKG2-D type II integral membrane protein (KLRK1, UniProt P26718). Function as an activating and costimulatory receptor involved in immunosurveillance upon binding to various cellular stress-inducible ligands displayed at the surface of autologous tumor cells and virus-infected cells. Provides both stimulatory and costimulatory innate immune responses on activated killer (NK) cells, leading to cytotoxic activity. Acts as a costimulatory receptor for T-cell receptor (TCR) in CD8(+) T-cell-mediated adaptive immune responses by amplifying T-cell activation. Stimulates perforin-mediated elimination of ligand-expressing tumor cells. Signaling involves calcium influx, culminating in the expression of TNF-alpha. Participates in NK cell-mediated bone marrow graft rejection. May play a regulatory role in differentiation and survival of NK cells. Binds to ligands belonging to various subfamilies of MHC class I-related glycoproteins including MICA, MICB, RAET1E, RAET1G, ULBP1, ULBP2, ULBP3 (ULBP2>ULBP1>ULBP3) and ULBP4.
NKG2D ligand 3 (ULBP3, UniProt Q9BZM4). Ligand for the NKG2D receptor, together with at least ULBP1 and ULBP2. ULBPs activate multiple signaling pathways in primary NK cells, resulting in the production of cytokines and chemokines. Binding of ULBPs ligands to NKG2D induces calcium mobilization and activation of the JAK2, STAT5, ERK and PI3K kinase/Akt signal transduction pathway. Has lower affinity for NKG2D compared to ULBP1 and ULBP2 and induces weaker signaling responses than does ULBP2 or ULBP1